MNXR147596: trans-cinnamate,NADPH:oxygen oxidoreductase (2-hydroxylating)

Reaction: (E)-cinnamate + O2 + NADPH = NADP(+) + 2-Coumarate + H2O
Not balanced or not checked.
Compounds:
- (E)-cinnamate (MNXM1371727; chebi:15669), C9H7O2, charge -1, SMILES O=C([O-])/C=C/C1=CC=CC=C1
- O2 (MNXM735438; chebi:15379), O2, charge 0, SMILES O=O
- NADPH (MNXM738702; chebi:57783), C21H26N7O17P3, charge -4, SMILES NC(=O)C1=CN([C@@H]2O[C@H](COP(=O)([O-])OP(=O)([O-])OC[C@H]3O[C@@H](N4C=NC5=C4N=CN=C5N)[C@H](OP(=O)([O-])[O-])[C@@H]3O)[C@@H](O)[C@H]2O)C=CC1
- NADP(+) (MNXM5; chebi:58349), C21H25N7O17P3, charge -3, SMILES NC(=O)C1=CC=C[N+]([C@@H]2O[C@H](COP(=O)([O-])OP(=O)([O-])OC[C@H]3O[C@@H](N4C=NC5=C4N=CN=C5N)[C@H](OP(=O)([O-])[O-])[C@@H]3O)[C@@H](O)[C@H]2O)=C1
- 2-Coumarate (MNXM728160; seedM:cpd02232)
- H2O (WATER; mnx:WATER), H2O, charge 0, SMILES [H]O[H]

The same reaction in each source database:
- ModelSEED rxn04970 (trans-cinnamate,NADPH:oxygen oxidoreductase (2-hydroxylating)): NADPH + O2 + H+ + (E)-Cinnamate = H2O + NADP + 2-Coumarate
